MicroRNA (miRNA) biogenesis pathway and its regulation by Smad proteins
TGF-β Signaling from Receptors to Smads. Akiko Hata, et al. Cold Spring Harb Perspect Biol. 2016 Sep;8(9):a022061. PMC5008074, F3

MicroRNA (miRNA) biogenesis pathway and its regulation by Smad proteins. (A) The miRNA biogenesis pathway. The biogenesis of a miRNA is a stepwise process that includes (1) transcription of a primary transcript (pri-miRNA), (2) nuclear cropping to produce the precursor-miRNA (pre-miRNA), (3) export to the cytoplasm, and (4) cytoplasmic cropping to a double-stranded (ds) miRNA precursor. miRNA genes are generally transcribed by RNA polymerase II (Pol II) as long, 5′-capped and 3′-polyadenylated transcripts (pri-miRNAs) that are processed by the RNase III enzyme, Drosha, in the microprocessor complex to generate hairpin-loop RNAs, known as pre-miRNAs. Pre-miRNAs are recognized by the exportin 5 (Xpo5)/Ran-GTP transporter and exported to the cytoplasm, where another enzyme of the RNase III family, Dicer, catalyzes secondary processing (“dicing”) to produce miRNA/miRNA* duplexes. Dicer, TRBP, and Argonaute (Ago) proteins mediate the processing of pre-miRNAs and the assembly of the RNA-induced silencing complex (RISC) in mammalian cells. Ago proteins associate with Dicer in both the cropping and RISC assembly steps (). (From ; adapted, with permission, from the authors.) (B) Transcription of miRNA genes can be regulated by TGF-β and BMP signaling pathways either by a direct binding of Smad complex (R-Smad/co-Smad) to Smad-binding element (SBE) in the promoter regions of miRNA genes or by transcriptional regulation of other transcription factors, which, in turn, modulate the transcription of miRNA genes. (C) Pri-miRNA to pre-miRNA processing of a subset of miRNAs catalyzed by Drosha and its cofactors p68 and p72 is positively regulated by transcription factors, such as R-Smad and p53, and negatively regulated by YAP, a signal transducer of the Hippo pathway. Specific binding of R-Smads to a dsRNA sequence motif located in the pre-miRNA provides specificity of this regulation. TF, Transcription factor. (From ; adapted, with permission, from the authors.)

Possible Homo sapiens genes, matched automatically to the figure's text: TF, DROSHA, DGCR8, RAN
